Participants:
- (R)-carnitine (outside): CHEBI:16347; formula C7H15NO3, charge 0; SMILES C[N+](C)(C)C[C@H](O)CC(=O)[O-]
- 2-oxoglutarate [2-oxoglutarate(2−)] (inside): CHEBI:16810; formula C5H4O5, charge -2; SMILES O=C([O-])CCC(=O)C(=O)[O-]
- (R)-carnitine (inside): CHEBI:16347; formula C7H15NO3, charge 0; SMILES C[N+](C)(C)C[C@H](O)CC(=O)[O-]
- 2-oxoglutarate [2-oxoglutarate(2−)] (outside): CHEBI:16810; formula C5H4O5, charge -2; SMILES O=C([O-])CCC(=O)C(=O)[O-]
Reaction SMILES (left to right): C[N+](C)(C)C[C@H](O)CC(=O)[O-].O=C([O-])CCC(=O)C(=O)[O-]>>C[N+](C)(C)C[C@H](O)CC(=O)[O-].O=C([O-])CCC(=O)C(=O)[O-]
Status: approved, transport across a membrane, chemically balanced.

Enzymes curated in Swiss-Prot (7 proteins, 7 organisms):
- Homo sapiens (Human): SLC22A8, Organic anion transporter 3 (Q8TCC7; by similarity)
- Macaca fascicularis (Crab-eating macaque) (Cynomolgus monkey): SLC22A8, Organic anion transporter 3 (Q4W8A2; by similarity)
- Mus musculus (Mouse): Slc22a8, Organic anion transporter 3 (O88909; curator inference; PMID:15100168)
- Oryctolagus cuniculus (Rabbit): SLC22A8, Organic anion transporter 3 (Q8HY24; by similarity)
- Pongo abelii (Sumatran orangutan) (Pongo pygmaeus abelii): SLC22A8, Organic anion transporter 3 (Q5R9C4; by similarity)
- Rattus norvegicus (Rat): Slc22a8, Organic anion transporter 3 (Q9R1U7; by similarity)
- Sus scrofa (Pig): SLC22A8, Organic anion transporter 3 (Q70BM6; by similarity)

Literature: PMID:15100168

These participants make up RHEA:72511: (R)-carnitine(out) + 2-oxoglutarate(in) = (R)-carnitine(in) + 2-oxoglutarate(out)
